Organism: Lactobacillus sakei subsp. sakei 23K
Source: RegPrecise 3
Regulator type: Transcription factor
Size: 62 genes in 29 operons
Method: comparative genomics reconstruction; positions are relative to the first gene's start codon

Regulated operons:
- glpF2. Site: ATAAAAGGGCTTTAAT at -95 (score 4.1). Genes: glpF2 (LSA1170): Glycerol uptake facilitator protein.
- adhA. Site: ATGGAAACGATTTCAA at -39 (score 4.8). Genes: adhA (LSA1702): Alcohol dehydrogenase, Zn-dependent (EC 1.1.1.1).
- rpiA. Site: TTTAAAGCGCTTTTTT at -65 (score 4.4). Genes: rpiA (LSA1685): Ribose 5-phosphate isomerase A (EC 5.3.1.6).
- rbsU-rbsD-rbsK-rbsR. Site: TGTAAACCGTTTTCAA at -114 (score 4.3). Genes: rbsU (LSA0200): Ribose uptake protein RbsU (TC 2.A.7.5); rbsD (LSA0201): Ribose ABC transport system, high affinity permease RbsD (TC 3.A.1.2.1); rbsK (LSA0202): Ribokinase (EC 2.7.1.15); rbsR (LSA0203): Ribose operon transcriptional regulator, LacI family.
- coaA-guaA. Site: ATGTAACCGTTTAGCA at -44 (score 3.8). Genes: coaA (LSA0138): Pantothenate kinase (EC 2.7.1.33); guaA (LSA0139): GMP synthase (EC 6.3.5.2).
- spxB. Site: TTTGTAACGCTTACAA at -71 (score 4.1). Genes: spxB (LSA1830): Pyruvate oxidase (EC 1.2.3.3).
- spxB. Site: TTGTAATCGATTTCAA at -89 (score 4.8). Genes: spxB (LSA1188): Pyruvate oxidase (EC 1.2.3.3).
- sufC-sufD-sufS-sufA-sufB. Site: TGAAAAGCGTTCTCAT at -74 (score 3.9). Genes: sufC (LSA1113): Iron-sulfur cluster assembly ATPase protein; sufD (LSA1112): Iron-sulfur cluster assembly protein; sufS (LSA1111): Cysteine desulfurase (EC 2.8.1.7), SufS subfamily; sufA (LSA1110): Fe-S cluster formation protein, NifU-like; sufB (LSA1109): Fe-S cluster assembly ABC-type transport system, permease component.
- fruR-fruB-fruA. Sites: ATGAAAACCTTTACAC at -130 (score 4); TTGTAAACGATGACAT at -40 (score 4.3). Genes: fruR (LSA1048): Fructose utilization transcriptional regulator FruR, DeoR family; fruB (LSA1049): 1-phosphofructokinase (EC 2.7.1.56); fruA (LSA1050): Fructose-specific PTS system, IIABC component (EC 2.7.1.69).
- lplA1. Site: ATGAAAGGGGTTTTAT at -20 (score 4.3). Genes: lplA1 (LSA0934): Lipoate-protein ligase A.
- pdhA-pdhB-pdhC-pdhD. Site: TGTAAAACGCTTGCAT at -115 (score 4). Genes: pdhA (LSA1085): Dihydrolipoamide dehydrogenase complex (EC 1.8.1.4), E1 component alpha-subunit; pdhB (LSA1084): Dihydrolipoamide dehydrogenase complex (EC 1.8.1.4), E1 component beta-subunit; pdhC (LSA1083): Dihydrolipoamide dehydrogenase complex (EC 1.8.1.4), E2 component; pdhD (LSA1082): Dihydrolipoamide dehydrogenase complex (EC 1.8.1.4), E3 component.
- treP-treA. Site: TTGTAAACGGTTCAAA at -105 (score 4.4). Genes: treP (LSA1200): Trehalose-specific PTS system, EIIABC component (EC 2.7.1.69); treA (LSA1199): Trehalose-6-phosphate hydrolase (EC 3.2.1.93).
- treR. Sites: GTAAAAGCGCTTTCTG at -145 (score 4.2); TTTGAACCGTTTACAA at -82 (score 4.4). Genes: treR (LSA1201): Trehalose utilization transcriptional regulator TreR, GntR family.
- pmi. Site: ACGAAATCGCTTTAAA at -99 (score 4.1). Genes: pmi (LSA1146): Mannose-6-phosphate isomerase (EC 5.3.1.8).
- dhaT. Sites: TTTGTAACGCTTTCAT at -147 (score 4.2); CGGTAAGCGTTATCAT at -55 (score 4.1). Genes: dhaT (LSA0122): 1,3-propanediol dehydrogenase (EC 1.1.1.202).
- adhX. Site: TTGTAAACGATTCTAA at -66 (score 4.3). Genes: adhX (LSA0542): Zn conatining alcohol dehydrogenase.
- adhE. Site: TTACAAACGGTTTCAA at -74 (score 4.5). Genes: adhE (LSA0379): Alcohol dehydrogenase (EC 1.1.1.1); Acetaldehyde dehydrogenase (EC 1.2.1.10).
- pepQ. Site: ATGCAAGCGGTTTACA at -120 (score 4.1). Genes: pepQ (LSA0414): Xaa-Pro dipeptidase (EC 3.4.13.9).
- scrB-scrR. Sites: TTGTAAACGCTTTTCA at -188 (score 4.5); ATACAACCGTTTACAT at -163 (score 4.3); TATCAAACGTTTACAT at -59 (score 4.1). Genes: scrB (LSA1793): Sucrose-6-phosphate hydrolase (EC 3.2.1.26); scrR (LSA1794): Sucrose operon repressor ScrR, LacI family.
- yghZ. Site: ATGTAACCGATTGCAT at -45 (score 4.5). Genes: yghZ (LSA0260): Predicted oxidoreductase, aryl-alcohol dehydrogenase related.
- gntP. Site: ATGTAAACGCAAACAA at -36 (score 4.5). Genes: gntP (LSA0299): H+/gluconate symporter related permease.
- scrA. Sites: ATGTAAACGTTTGATA at -183 (score 4.2); TGAAAAGCGTTTACAA at -54 (score 4.5). Genes: scrA (LSA1792): Sucrose-specific PTS system, IIABC component (EC 2.7.1.69).
- manL-manM-manN-manO. Sites: AGTAAAGCGTTTTAAA at -136 (score 4.2); TTGTTAGCGTTTTTAT at -57 (score 4.6). Genes: manL (LSA0449): Mannose-specific PTS system, IIAB component (EC 2.7.1.69); manM (LSA0450): Mannose-specific PTS system, IIC component (EC 2.7.1.69); manN (LSA0451): Mannose-specific PTS system, IID component (EC 2.7.1.69); manO (LSA0452): Predicted regulator of the mannose operon, ManO.
- araE-araB-araD-araA. Site: TTGAAACCGTTTTATA at -78 (score 4.7). Genes: araE (LSA1860): Arabinose-proton symporter; araB (LSA1859): Ribulokinase (EC 2.7.1.16); araD (LSA1857): L-ribulose-5-phosphate 4-epimerase (EC 5.1.3.4); araA (LSA1856): L-arabinose isomerase (EC 5.3.1.4).
- lacL-lacM. Site: ATGAAACCGTTTTAAT at -37 (score 4.9). Genes: lacL (LSA1711): Beta-galactosidase large subunit (EC 3.2.1.23); lacM (LSA1710): Beta-galactosidase small subunit (EC 3.2.1.23).
- lp_0827. Site: TTGACAACGCTTACAT at -174 (score 4.8). Genes: lp_0827 (LSA0428): Conserved hypothetical protein.
- ptcA-aguD-aguD-aguA1-arcC2-aguA2-LVIS_2205. Site: TTGTAAGCGTAGTCAA at -42 (score 4.3). Genes: ptcA (LSA0067): Putrescine carbamoyltransferase (EC 2.1.3.6); aguD (LSA0068): Agmatine:putrescine antiporter; aguD (LSA0069): Agmatine:putrescine antiporter; aguA1 (LSA0070): Agmatine iminohydrolase (EC 3.5.3.12); arcC2 (LSA0071): Carbamate kinase (EC 2.7.2.2); aguA2 (LSA0072): Agmatine iminohydrolase (EC 3.5.3.12); LVIS_2205 (LSA0073): Transcriptional regulator, RpiR family.
- glpK-glpD-glpF. Site: AAGGAAACGTTTTCCA at -43 (score 4.3). Genes: glpK (LSA0649): Glycerol kinase (EC 2.7.1.30); glpD (LSA0650): Alpha-glycerophosphate oxidase (EC 1.1.3.21); glpF (LSA0651): Glycerol uptake facilitator protein.
- galK-galE-galT-galM. Site: ATGAAAGCGATTAATA at -31 (score 4.5). Genes: galK (LSA0764): Galactokinase (EC 2.7.1.6); galE (LSA0765): UDP-glucose 4-epimerase (EC 5.1.3.2); galT (LSA0766): Galactose-1-phosphate uridylyltransferase (EC 2.7.7.10); galM (LSA0767): Aldose 1-epimerase (EC 5.1.3.3).

Regulon: CcpA regulon
Biological process: Carbon catabolism
Effector: HPr, phosphocarrier protein; Fructose-1,6-bisphosphate
Regulator family: LacI
Regulator locus tag: LSA0415
Regulog: CcpA - Lactobacillaceae
